L-glutamate 2,3-aminomutase
KEGG reaction R10153

## Equation
L-Glutamate <=> 3-Aminopentanedioate

## Compounds
- L-Glutamate (C00025, C5H9NO4)
- 3-Aminopentanedioate (C05574, C5H9NO4)

## Substrate-product pairs
- L-Glutamate / 3-Aminopentanedioate (RC00303)

## Enzymes
- glutamate 2,3-aminomutase (EC 5.4.3.9)

## Cross-references
- RHEA: 34242
